Ppp4r3a (MGI:MGI:1915984)
Organism: Mus musculus
Type: Gene Ontology causal activity model

Annotated activities:
- Ppp4r3a acts causally upstream of or within protein dephosphorylation (occurs in hepatocyte) [mutant phenotype: PMID 20876121]
- Ppp4r3a acts causally upstream of or within positive regulation of gluconeogenesis [direct assay: PMID 20876121]
- Ppp4r3a has protein binding; input Ppp4r2; occurs in liver [physical interaction: PMID 20876121]
- Ppp4r3a has protein binding; input Ppp4c; occurs in liver [physical interaction: PMID 20876121]
Other statements:
- Ppp4r3a (located in cytoplasm (part of liver)) [direct assay: PMID 20876121]
- Ppp4r3a (located in nucleus) [direct assay: PMID 20876121]
- Ppp4r3a (part of protein phosphatase 4 complex (part of liver)) [direct assay: PMID 20876121]